3-Deoxy-D-manno-octulosonate
KEGG compound C01187
Also called: Ketodeoxyoctonate; KDO; 2-Dehydro-3-deoxy-D-octonate; 3-Deoxy-D-manno-2-octulosonate; 3-Deoxyoctulosonic acid

Properties
  Formula: C8H14O8
  Exact mass: 238.0689
  Mol weight: 238.19

Reactions
  3-Deoxy-D-manno-octulosonate <=> Pyruvate + D-Arabinose (R01576, EC 4.1.2.23)
  3-Deoxy-D-manno-octulosonate 8-phosphate + H2O <=> 3-Deoxy-D-manno-octulosonate + Orthophosphate (R03350, EC 3.1.3.45)
  CTP + 3-Deoxy-D-manno-octulosonate <=> Diphosphate + CMP-3-deoxy-D-manno-octulosonate (R03351, EC 2.7.7.38)
  3-Deoxyoctulosonyl-lipopolysaccharide + H2O <=> 3-Deoxy-D-manno-octulosonate + Lipopolysaccharide (R06054, EC 3.2.1.144)
  3-Deoxy-D-manno-octulosonate + Oxygen <=> 8-Dehydro-3-deoxy-D-manno-octulosonate + Hydrogen peroxide (R11394, EC 1.1.3.48)
  1-PEtN-KDO2-lipid A + H2O <=> 1-PEtN-KDO-lipid A + 3-Deoxy-D-manno-octulosonate (R12219, EC 3.2.1.144)

Pathways
  Lipopolysaccharide biosynthesis (map00540)
  O-Antigen nucleotide sugar biosynthesis (map00541)
  Metabolic pathways (map01100)
  Biosynthesis of nucleotide sugars (map01250)

Modules
  CMP-KDO biosynthesis, ribulose-5P => CMP-KDO (M00063)

Classification
  Compounds with biological roles > Carbohydrates > Monosaccharides > Sugar acids

Comment
  Ketodeoxyoctonate (pyranose)

Cross-references
  CAS: 10149-14-1
  PubChem: 4413
  ChEBI: 16064 32817
  J-GLOBAL: J34.222J
